# 2-methoxy-6-polyprenyl-1,4-benzoquinol methylase, mitochondrial (gene COQ5, UniProt Q5HYK3, HMDBP07419, locus 12q24.31); also called Ubiquinone biosynthesis methyltransferase COQ5

Organism: Homo sapiens
EC: 2.1.1.201
Location: Mitochondrion
General function: Involved in methyltransferase activity
Specific function: Methyltransferase required for the conversion of 2-polyprenyl-6-methoxy-1,4-benzoquinol (DDMQH2) to 2-polyprenyl-3-methyl-6-methoxy-1,4-benzoquinol (DMQH2) (By similarity).
Domains: Ubie_methyltran (PF01209)

## Reactions
S-Adenosylmethionine + 2-methoxy-6-all-trans-polyprenyl-1,4-benzoquinol = S-Adenosylhomocysteine + 6-methoxy-3-methyl-2-all-trans-polyprenyl-1,4-benzoquinol (experimental data)
2-Hexaprenyl-6-methoxy-1,4-benzoquinone + S-Adenosylmethionine = 2-Hexaprenyl-3-methyl-6-methoxy-1,4 benzoquinone + S-Adenosylhomocysteine (experimental data; R04983)
reaction R08774 (experimental data)

## Pathways
Ubiquinone and other terpenoid-quinone biosynthesis (map00130); Ubiquinone Biosynthesis (SMP00065); ubiquinone biosynthesis

## Associated metabolites
2-Hexaprenyl-3-methyl-6-methoxy-1,4 benzoquinone; Difucosyllactohexaose; S-Adenosylmethionine; 2-Hexaprenyl-6-methoxy-1,4-benzoquinone; S-Adenosylhomocysteine; 2-Polyprenyl-6-methoxy-1,4-benzoquinone; 2-Polyprenyl-3-methyl-6-methoxy-1,4-benzoquinone

## Gene Ontology
Biological process: ubiquinone biosynthetic process
Cellular component: mitochondrion
Function: methyltransferase activity; transferase activity, transferring one-carbon groups; transferase activity; catalytic activity
Molecular function: methyltransferase activity

## References
PMID 14702039, PMID 15489334, PMID 17974005